isovaleric acid
Homo sapiens, Comparative Toxicogenomics Database, MeSH C008216

Interactions in context:
- UGT1A10 protein results in increased glucuronidation of isovaleric acid analog (PMID 15117964)
- UGT1A3 protein results in increased glucuronidation of isovaleric acid analog (PMID 15117964)
- UGT1A7 protein results in increased glucuronidation of isovaleric acid analog (PMID 15117964)
- UGT1A8 protein results in increased glucuronidation of isovaleric acid analog (PMID 15117964)

Effects on cell and tissue processes:
- [citral results in decreased leucine catabolic process] which results in decreased chemical synthesis of isovaleric acid, in Foot, Skin (PMID 16699586)
- [citronellal results in decreased leucine catabolic process] which results in decreased chemical synthesis of isovaleric acid, in Foot, Skin (PMID 16699586)
- [geraniol results in decreased leucine catabolic process] which results in decreased chemical synthesis of isovaleric acid, in Foot, Skin (PMID 16699586)
